Production process of furfural in a homogeneous system
Catalytic Production and Upgrading of Furfural: A Platform Compound. Peng Gan, et al. Int J Mol Sci. 2024 Nov;25(22). PMC11593448, F2

Production process of furfural in a homogeneous system. The yellow arrow represents the production pathway of furfural
